Thermodynamics of the reactions of creatine kinase and myosin ATPase (EC 2.7.3.2&3.6.1.32), NIST TECRDB

phosphocreatine(aq) + H2O(l) = creatine(aq) + orthophosphate(aq)
  Gellert M.; Sturtevant J.M.; J. Am. Chem. Soc.; 82 1497 (1960). Method: calorimetry. Buffer: Tris (0.045 mol dm-3).
  - T 298.15 K, pH 8, rating A